Pathway figure: Metabolic profiles of hexose phosphates, glycogen metabolism, chitin biosynthesis, and associated metabolism affected by Ehdpck2 gene silencing
Paper: Biochemical, Metabolomic, and Genetic Analyses of Dephospho Coenzyme A Kinase Involved in Coenzyme A Biosynthesis in the Human Enteric Parasite Entamoeba histolytica. Arif Nurkanto, et al. Front Microbiol. 2018;9:2902. PMC6284149, FIGURE 6

Caption: Metabolic profiles of hexose phosphates, glycogen metabolism, chitin biosynthesis, and associated metabolism affected by Ehdpck2 gene silencing. Abbreviations: G-1P, glucose 1-phosphate; G-6P, glucose 6-phosphate; F-6P, fructose 6-phosphate; GlcN-6P, glucosamine 6-phosphate; GlcNAc-6P, N-acetylglucosamine 6-phosphate; GlcNAc-1P, N-acetyl glucosamine 1-phosphate; UDP-GlcNAc, UDP-N-acetylglucosamine; GS, glycogen synthase; GP, glycogen phosphorylase; UGUT, UTP-glucose-1-phosphate uridyltransferase; PGM, phosphoglucomutase; GPI, glucose-6-phosphate isomerase; HK, hexokinase; GFAT, glutamine:fructose-6-phosphate aminotransferase; GS, glutamine synthetase; PFOR, pyruvate ferredoxin oxidoreductase; GNA, glucosamine-phosphate N-acetyltransferase; PNGM, phosphoacetylglucosamine mutase; UAP, UDP-N-acetylgalactosamine diphosphorylase; ChS, chitin synthase; CDA, chitin deacetylase; ND, not detected. Short and successive arrows indicated multiple steps in the corresponding pathway. Data are shown in mean ± SE. Statistical comparison is made by Student’s t-test (∗P < 0.05, ∗∗P < 0.01).
